MED2 (SGD:S000002163)
GO-CAM causal activity model. Organism: Saccharomyces cerevisiae S288C.

Annotated activities:
- MED2 has RNA polymerase II-specific DNA-binding transcription factor binding; input TUP1 [PMID 11470794]
- MED2 acts in positive regulation of transcription by RNA polymerase II [PMID 12468546]
- MED2 acts in negative regulation of transcription by RNA polymerase II [PMID 11470794]
- MED2 acts in RNA polymerase II preinitiation complex assembly [PMID 12482986]
- MED2 has transcription coactivator activity [PMID 15254252]
Other statements:
- MED2 (located in cytosol) [PMID 22932476]
- MED2 (located in nucleus) [PMID 22932476]
- MED2 (part of core mediator complex) [PMID 9891034]
- MED2 (part of mediator complex) [PMID 9891034]